Lipoteichoic acid biosynthesis in Streptococcus thermophilus (strain ATCC BAA-250 / LMG 18311)

Class: Cell wall biogenesis

Member: Teichoic acid D-alanyltransferase, gene dltB (stu0762), UniProt Q5M4V4, EC 2.3.1.-
  Location: Cell membrane; Multi-pass membrane protein
  Function: O-acyltransferase that catalyzes D-alanylation of both teichoic acid and lipoteichoic acid (LTA) (PubMed:30283133). D-alanylation of LTA plays an important role in modulating the properties of the cell wall in Gram-positive bacteria, influencing the net charge of the cell wall (PubMed:30283133). Catalyzes D-alanylation from DltC carrier protein (PubMed:30283133).
  Evidence for the pathway: experimental (PMID:30283133)
Member: D-alanyl carrier protein, gene dltC (stu0763), UniProt Q5M4V3
  Location: Cytoplasm
  Function: Carrier protein involved in the D-alanylation of lipoteichoic acid (LTA). The loading of thioester-linked D-alanine onto DltC is catalyzed by D-alanine--D-alanyl carrier protein ligase DltA. The DltC-carried D-alanyl group is further transferred to cell membrane phosphatidylglycerol (PG) by forming an ester bond, probably catalyzed by DltD. D-alanylation of LTA plays an important role in modulating the properties of the cell wall in Gram-positive bacteria, influencing the net charge of the cell wall.
  Evidence for the pathway: by sequence model
